ADRB1: innate immunity interactions
Curated in InnateDB. Organism: Homo sapiens.

ADRB1 physically interacts with DLG1 (SAP97) (physical association). coimmunoprecipitation, epithelial cell, embryonic kidney cell line, PMID 24324269
GPRASP1 physically associates with ADRB1 (physical association). pull down, PMID 15452121
GRK5 physically associates with ADRB1 (association). coimmunoprecipitation, fibroblast, kidney, PMID 11700307